Pathway: menaquinone biosynthesis
Organism: Methylococcus capsulatus (strain ATCC 33009 / NCIMB 11132 / Bath)

Class: Quinol/quinone metabolism

Sub-pathway: menaquinol from 1,4-dihydroxy-2-naphthoate
Step 2 of 2: Ubiquinone/menaquinone biosynthesis C-methyltransferase UbiE, gene ubiE (MCA2017), UniProt Q606J9, EC 2.1.1.163, 2.1.1.201
  a 2-demethylmenaquinol + S-adenosyl-L-methionine = a menaquinol + S-adenosyl-L-homocysteine + H(+) [RHEA:42640]
  a 2-methoxy-6-(all-trans-polyprenyl)benzene-1,4-diol + S-adenosyl-L-methionine = a 5-methoxy-2-methyl-3-(all-trans-polyprenyl)benzene-1,4-diol + S-adenosyl-L-homocysteine + H(+) [RHEA:28286]
  Evidence for the pathway: by sequence model
